A human disease entry

[Genes]
(MCOPS1) NAA10 (N-alpha-acetyltransferase 10, NatA catalytic subunit)
(MCOPS2) BCOR (BCL6 corepressor)
(MCOPS3) SOX2 (SRY-box transcription factor 2)
(MCOPS5) OTX2 (orthodenticle homeobox 2)
(MCOPS6) BMP4 (bone morphogenetic protein 4)
(MCOPS7) HCCS (holocytochrome c synthase)
(MCOPS9) STRA6 (signaling receptor and transporter of retinol STRA6)
(MCOPS11) VAX1 (ventral anterior homeobox 1)
(MCOPS12) RARB (retinoic acid receptor beta)
(MCOPS13) HMGB3 (high mobility group box 3)
(MCOPS14) MAB21L2 (mab-21 like 2)
(MCOPS15) TENM3 (teneurin transmembrane protein 3)
(MCOPS16) RAX (retina and anterior neural fold homeobox)

[Networks]
Epigenetic regulation by Polycomb complexes (nt06523)

The disease described above: Microphthalmia, syndromic
KEGG disease H02170
Category: Congenital malformation

Microphthalmia can be defined as a reduced size of the globe in the orbit. More than 50% of individuals with microphthalmia have extraocular findings, most commonly involving the limbs, musculoskeletal system and the craniofacial region with anomalies of the face, ear and neck.

[Classification]
Human diseases in ICD-11 classification > 20 Developmental anomalies > Multiple developmental anomalies or syndromes > LD21  Syndromes with eye anomalies as a major feature
Pathway-based classification of diseases > Cellular process > nt06523  Epigenetic regulation by Polycomb complexes

[Cross-references]
ICD-11: LD21.0
MeSH: C537464 C537465 C565948 C566441 C566440 C537768
OMIM: 309800 300166 206900 610125 607932 309801 601186 614402 615524 300915 615877 615145 611038

[References]
Slavotinek AM. Eye development genes and known syndromes. Mol Genet Metab 104:448-56 (2011) doi:10.1016/j.ymgme.2011.09.029
Bardakjian TM and Schneider A. The genetics of anophthalmia and microphthalmia. Curr Opin Ophthalmol 22:309-13 (2011) doi:10.1097/ICU.0b013e328349b004
Verma AS and Fitzpatrick DR. Anophthalmia and microphthalmia. Orphanet J Rare Dis 2:47 (2007) doi:10.1186/1750-1172-2-47
Esmailpour T et al. A splice donor mutation in NAA10 results in the dysregulation of the retinoic acid signalling pathway and causes Lenz microphthalmia syndrome. J Med Genet 51:185-96 (2014) PMID:24431331 [NAA10]
Ng D et al. Oculofaciocardiodental and Lenz microphthalmia syndromes result from distinct classes of mutations in BCOR. Nat Genet 36:411-6 (2004) PMID:15004558 [BCOR]
Fantes J et al. Mutations in SOX2 cause anophthalmia. Nat Genet 33:461-3 (2003) PMID:12612584 [SOX2]
Ragge NK et al. Heterozygous mutations of OTX2 cause severe ocular malformations. Am J Hum Genet 76:1008-22 (2005) PMID:15846561 [OTX2]
Bakrania P et al. Mutations in BMP4 cause eye, brain, and digit developmental anomalies: overlap between the BMP4 and hedgehog signaling pathways. Am J Hum Genet 82:304-19 (2008) PMID:18252212 [BMP4]
Wimplinger I et al. Mutations of the mitochondrial holocytochrome c-type synthase in X-linked dominant microphthalmia with linear skin defects syndrome. Am J Hum Genet 79:878-89 (2006) PMID:17033964 [HCCS]
Pasutto F et al. Mutations in STRA6 cause a broad spectrum of malformations including anophthalmia, congenital heart defects, diaphragmatic hernia, alveolar capillary  dysplasia, lung hypoplasia, and mental retardation. Am J Hum Genet 80:550-60 (2007) PMID:17273977 [STRA6]
Slavotinek AM et al. VAX1 mutation associated with microphthalmia, corpus callosum agenesis, and orofacial clefting: the first description of a VAX1 phenotype in humans. Hum Mutat 33:364-8 (2012) PMID:22095910 [VAX1]
Srour M et al. Recessive and dominant mutations in retinoic acid receptor beta in cases with microphthalmia and diaphragmatic hernia. Am J Hum Genet 93:765-72 (2013) PMID:24075189 [RARB]
Scott AF et al. Identification of an HMGB3 frameshift mutation in a family with an X-linked colobomatous microphthalmia syndrome using whole-genome and X-exome sequencing. JAMA Ophthalmol 132:1215-20 (2014) PMID:24993872 [HMGB3]
Deml B et al. Mutations in MAB21L2 result in ocular Coloboma, microcornea and cataracts. PLoS Genet 11:e1005002 (2015) PMID:25719200 [MAB21L2]
Singh B et al. Sequence variations in TENM3 gene causing eye anomalies with intellectual disability: Expanding the phenotypic spectrum. Eur J Med Genet 62:61-64 (2019) PMID:29753094 [TENM3]
Voronina VA et al. Mutations in the human RAX homeobox gene in a patient with anophthalmia and sclerocornea. Hum Mol Genet 13:315-22 (2004) PMID:14662654 [RAX]
